MNXR140667: reaction in the MetaNetX namespace

Reaction: (S)-4-deoxygadusol (MNXM1100552) + glycine (MNXM29) + ATP (MNXM3) = mycosporine glycine (MNXM163851) + 2 H(+) (MNXM1) + ADP (MNXM40333) + phosphate (MNXM9)
Mass and charge balanced.
Compounds:
- (S)-4-deoxygadusol (MNXM1100552; metacycM:CPD-18779), C8H12O5, charge 0, SMILES COC1=C(O)C[C@@](O)(CO)CC1=O
- glycine (MNXM29; chebi:57305), C2H5NO2, charge 0, SMILES [NH3+]CC(=O)[O-]
- ATP (MNXM3; chebi:30616), C10H12N5O13P3, charge -4, SMILES NC1=NC=NC2=C1N=CN2[C@@H]1O[C@H](COP(=O)([O-])OP(=O)([O-])OP(=O)([O-])[O-])[C@@H](O)[C@H]1O
- mycosporine glycine (MNXM163851; metacycM:CPD-18777), C10H14NO6, charge -1, SMILES COC1=C(NCC(=O)[O-])C[C@@](O)(CO)CC1=O
- H(+) (MNXM1; mnx:PROTON), H, charge 1, SMILES [H+]
- ADP (MNXM40333; chebi:456216), C10H12N5O10P2, charge -3, SMILES NC1=NC=NC2=C1N=CN2[C@@H]1O[C@H](COP(=O)([O-])OP(=O)([O-])[O-])[C@@H](O)[C@H]1O
- phosphate (MNXM9; chebi:43474), HO4P, charge -2, SMILES [H]OP(=O)([O-])[O-]
EC numbers: 6.3.4

The same reaction in each source database:
- MetaCyc RXN-17368: (S)-4-deoxygadusol + glycine + ATP => mycosporine glycine + ADP + phosphate + 2 H+
- ModelSEED rxn44439: ATP + Glycine + (S)-4-deoxygadusol = ADP + Phosphate + H+ + mycosporine glycine
